DTMP biosynthesis via salvage pathway in Escherichia coli (strain K12 / DH10B)

Class: Pyrimidine metabolism

Sub-pathway: dTMP from thymine
Step 1 of 2: Thymidine phosphorylase, gene deoA (ECDH10B_4540), UniProt B1XFJ2, EC 2.4.2.4
  thymidine + phosphate = 2-deoxy-alpha-D-ribose 1-phosphate + thymine [RHEA:16037]
  Evidence for the pathway: by sequence model
